Molecular Components of the Neurospora crassa pH Signaling Pathway and Their Regulation by pH and the PAC-3 Transcription Factor
Molecular Components of the Neurospora crassa pH Signaling Pathway and Their Regulation by pH and the PAC-3 Transcription Factor. Stela Virgilio, et al. PLoS One. 2016;11(8):e0161659. PMC4996508, F8

(A) The PAC-3 protein contains 621 amino acid residues and has three C2H2 zinc-finger domains encompassing the amino acid from 95 to 183. The NLS sequence is shown between amino acid residues 281 and 304. The black arrow indicates the putative protease-processing site at amino acid 490. (B) N. crassa has the six A. nidulans Pal homologues. External pH signaling may involve the PAL-8, PAL-9, PAL-6 and PAL-3 complex. PAL-1 may act together with PAL-2 and may recruit the PAC-3 protein. PAC-3 undergoes only one proteolytic processing and is likely involved in the activation of the pal-1, pal-2, pal-9, and pac-3 genes and the repression of the pal-6 and pal-8 genes at alkaline conditions. aa, amino acid; ZF, C2H2 zinc finger; NLS, nuclear localization signal.

Automatic matches of the figure's words to Homo sapiens gene names (unchecked): PHGDH, BIRC6-AS1, PSMG3, HPV18I2, ERVK-8, ERVK-10, ERVK-9, ERVK-21, ERVK-18, ERVK-25, ERVK-24, ERVK-19, PAGR1, SERPINB2, SERPINE1
